The DUF4870 (DUF4780) Family (TC 9.B.210)
=========================================

Transporter Classification Database family. Class 9: Incompletely Characterized Transport Systems; subclass 9.B: Putative transport proteins.

The DUF4870 family includes many bacterial proteins of diverse origin with about 120 aas and 3 TMSs. They may be distantly related to Tic20 proteins (TC#3.A.9.1.1) and to DUF2633 family members (TC# 9.B.209), but the latter have only one TMS, corresponding to TMS 3 of the DUF4870 family.